Molecular Mechanisms in COPD pathogenesis and potential therapeutic targets
Identifying targets for COPD treatment through gene expression analyses. Zhi-Hua Chen, et al. Int J Chron Obstruct Pulmon Dis. 2008 Sep;3(3):359-370. PMC2629979, F1

Molecular Mechanisms in COPD pathogenesis and potential therapeutic targets. A number of signaling pathway components have been identified which regulate apoptosis, inflammation and fibrosis potentially associated with COPD pathogenesis. Many of these have been identified as possible targets for therapeutic intervention using small molecule inhibitors or antagonists.Abbreviations: COPD, chronic obstructive pulmonary disease; ECM, extracellular matrix; Egr-1, early growth response-1; HDAC, histone deacetylase; HO-1, heme oxygenase-1; Keap-1, Kelch-like ECH associating protein-1; MMP, matrix metalloproteinase; NF-κB, nuclear factor-kappa-B; Nrf-2, nuclear factor-E2-related factor-2; p38 MAPK, p38 mitogen-activated protein kinase; ROS, reactive oxygen species; TGFβ1, transforming growth factor-B1.

Candidate Homo sapiens genes, from OCR of the figure and alias matching: TGFBI, EGR1, TGFB1, KEAP1, COPD
Candidate Mus musculus genes, from OCR of the figure and alias matching: Tgfbi, Tgfb1, Keap1
